MNXR197789: S-adenosyl-L-methionine:uroporphyrin-III C-methyltransferase

Reaction: 2 S-adenosyl-L-homocysteine (MNXM1102167) + Precorrin 2 (MNXM1372007) + 2 H(+) (MNXM1) = 2 S-adenosyl-L-methionine (MNXM1363767) + uroporphyrinogen III (MNXM414)
Mass and charge balanced.
EC numbers: 2.1.1.107 (uroporphyrinogen-III C-methyltransferase)

The same reaction in each source database:
- ModelSEED rxn02287 (S-adenosyl-L-methionine:uroporphyrin-III C-methyltransferase; R03194; uroporphyrinogen methyltransferase; uroporphyrinogen-III C-methyltransferase; uroporphyrinogen-iii c-methyltransferase): 2 S-Adenosyl-L-methionine + UroporphyrinogenIII = 2 S-Adenosyl-homocysteine + H+ + Precorrin 2
- ModelSEED rxn35413 (uroporphyrinogen methyltransferase; R_UPP3MT; S-adenosyl-L-methionine:uroporphyrin-III C-methyltransferase; uroporphyrinogen-III C-methyltransferase; uroporphyrinogen-iii c-methyltransferase): 2 S-Adenosyl-L-methionine + UroporphyrinogenIII = 2 S-Adenosyl-homocysteine + H+ + Precorrin 2
